helveticoside
Homo sapiens, Comparative Toxicogenomics Database, MeSH C007914

Helveticoside results in increased expression of mRNA:
- RORC (PMID 29981919)
